Tipranavir Drug Metabolism Action Pathway (PW145032)

Organism: Homo sapiens
Category: Drug Action

Compounds and other labels in the diagram
Tipranavir